Possible Homo sapiens genes, matched automatically to the figure's text: TREM2, TLR4, MYD88, IRAK4, TRAF6, IGF1, BDNF, SRC, GRB2, TAB1, TAB2, BAD, BAX, TSC2, MTOR, REL

Caption: Neuroprotective mechanisms of AOF. Its components activate TREM2, recruit DAP12/DAP10, and inhibit the nuclear translocation of GSK3β and NF-κB by activating the PI3K/AKT pathway, and have anti-inflammatory responses by inhibiting the Ras/MEK/Erk pathway. Meanwhile, TREM2 mediates BDNF/TrkB to cause the following: inhibit the LPS-stimulated TLR4 signaling pathway; promote the M2 polarization of microglia; activate the IGF-1R/PI3K/AKT pathway; phosphorylate Bad; up-regulate Bcl-2 and Bcl-xL to resist apoptosis; regulate the cell cycle to promote cell proliferation; further activate Nrf2 to resist oxidation and inflammation; and activate ERK1/2/JNK/p38, promoting cell migration. Multi-pathway mechanisms synergistically exert anti-inflammatory, anti-oxidative, and anti-apoptotic effects, promoting cellular migration and proliferation. Created with BioGDP.com [80]
Paper: Neuroprotective Effects and Mechanisms of Alpiniae oxyphyllae Fructus, a Medicinal and Edible Homologous Herb: Research Advances. Yongyi Wei, et al. Int J Mol Sci. 2025 Jul;26(13). PMC12250459, F4
Pathway figure: Neuroprotective mechanisms of AOF
